# Fad2, CG7923 gene product from transcript CG7923-RA (Drosophila melanogaster)

Lipid-related gene in the LIPID MAPS Proteome Database (LMP008929). Gene ID 44006. UniProt Q9VTD4.

Synonyms: CG7923; desatF; desatF-alpha; Dmel\CG7923; fad; fad2
Map Location: 68A1-68A1
Cofactor: Note=Iron. ;
Similarity: Belongs to the fatty acid desaturase family.
GO function: iron ion binding (IEA); stearoyl-CoA 9-desaturase activity (IEA)
GO process: courtship behavior (IMP); fatty acid biosynthetic process (IEA); mitotic cytokinesis (IMP); phagocytosis (IMP); pheromone metabolic process (IMP)
GO component: endoplasmic reticulum (IEA); integral component of membrane (IEA)
Domains: Fatty acid desaturase, type 1; Fatty acid desaturase, type 1, C-terminal; Fatty acid desaturase, type 1, core